Curated chemical-gene interactions, Comparative Toxicogenomics Database
Organism: Homo sapiens

Interactions in context:
- CYP2D6 protein polymorphism affects the metabolism of the compound (PMID 34936353)
- Quinidine affects the reaction [CYP2D6 protein polymorphism affects the metabolism of the compound] (PMID 34936353)

Compound: dacomitinib (MeSH C525726)
